Organism: Homo sapiens

Regulation collected from pathway and interaction resources:
1. MYC (Myc proto-oncogene protein) inhibits [this gene product] [SPIKE; PMID 17093053]
2. E2F4 (Transcription factor E2F4) regulates transcription of [this gene product] [HTRIdb; PMID 17531812]
3. FOXP3 (Forkhead box protein P3) regulates transcription of [this gene product] [HTRIdb; PMID 20554955]
4. Binding partners, no direction known: MSL1 [HINT, Lit-BM-17; PMID 16227571, 21217699, 33961781, 20479123, 26186194]

Intercellular roles and location: intracellular

Target: MSL3
Identifier: Q8N5Y2
Protein name: MSL complex subunit 3